Organism: Homo sapiens
Source: OmniPath curated transcription factor targets

Targets, with the resources that list them (2):
- HEBP1 (heme binding protein 1): KEGG
- NFE2L2 (NFE2 like bZIP transcription factor 2): KEGG

Transcription factor: F2R (coagulation factor II thrombin receptor)
